Causal activity model. Organism: Xenopus laevis.

1. protein serine/threonine kinase activity, enabled by fzd3.L [morpholino experiment: PMID 34806749]
   is causally upstream of, negative effect (-) step 2 (vangl2.L protein binding) [morpholino experiment: PMID 34806749]; establishment of planar polarity [morpholino experiment: PMID 34806749]

2. protein binding, enabled by vangl2.L [mutant visible phenotype: PMID 34806749]
   input: prickle3.L (part of plasma membrane protein complex) [PMID 34806749]
   is causally upstream of or within establishment of planar polarity [morpholino experiment, mutant visible phenotype: PMID 34806749]

3. activity of prickle3.L (part of plasma membrane protein complex) [mutant visible phenotype: PMID 34806749]
   is causally upstream of establishment of planar polarity [mutant visible phenotype: PMID 34806749]

Gene products: fzd3.L, prickle3.L, vangl2.L

Model: Fzd3 regulation of Vangl2 in planar cell polarity establishment